Organism: Pseudomonas aeruginosa PAO1
Location: Outer Membrane
General function: transport
Specific function: lipid binding, transporter activity

Gene Ontology:
Component: membrane
Function: lipid binding; transporter activity
Process: transport

Protein: probable outer membrane protein precursor (PA5158); also called opmG